Organism: Saccharomyces cerevisiae S288C

Components:
- SPT3 (SAGA complex subunit SPT3, UniProt P06844)
- SGF29 (SAGA complex subunit SGF29, UniProt P25554)
- NGG1 (SAGA complex subunit NGG1, UniProt P32494)
- CHD1 (ATP-dependent chromatin remodeler CHD1, UniProt P32657)
- SPT7 (SAGA complex subunit SPT7, UniProt P35177)
- TAF5 (SAGA complex/transcription factor TFIID complex subunit TAF5, UniProt P38129)
- TRA1 (SAGA complex/NuA4 acetyltransferase complex subunit TRA1, UniProt P38811)
- UBP8 (Ubiquitin carboxyl-terminal hydrolase 8, UniProt P50102)
- SPT20 (SAGA complex subunit SPT20, UniProt P50875)
- TAF6 (SAGA complex/transcription factor TFIID complex subunit TAF6, UniProt P53040)
- SGF73 (SAGA complex subunit SGF73, UniProt P53165)
- ADA2 (SAGA complex subunit ADA2, UniProt Q02336)
- SGF11 (SAGA complex subunit SGF11, UniProt Q03067)
- GCN5 (Histone acetyltransferase GCN5, UniProt Q03330)
- TAF12 (SAGA complex/transcription factor TFIID complex subunit TAF12, UniProt Q03761)
- TAF9 (SAGA complex/transcription factor TFIID complex subunit TAF9, UniProt Q05027)
- TAF10 (SAGA complex/transcription factor TFIID complex subunit TAF10, UniProt Q12030)
- HFI1 (SAGA complex subunit HFI1, UniProt Q12060)
- SUS1 (SAGA complex subunit SUS1, UniProt Q6WNK7)

Rhea reactions: RHEA:45948
Evidence: physical interaction evidence used in manual assertion (ECO:0000353); intact:EBI-1189559
References: PMID 33864814, PMID 15647753, PMID 12186975, PMID 17337012, PMID 15506919

Complex: SLIK (SAGA-like) complex
Complex Portal accession: CPX-675
Also called: SALSA complex; SAGA variant complex; SAGA altered; Spt8 absent complex; SLIK; SLIK/SALSA complex

A transcriptional co-activator complex that accompanies Pol II during elongation, preferentially acetylates nucleosomal histones H3 and H2B and subsequently evicts nucleosomes from gene coding regions. Required for growth under stressful conditions to activate transcription of stress-responsive, Pol II-transcribed genes. Plays a role in the yeast retrograde response pathway that is important for gene expression changes during mitochondrial dysfunction.

Properties: Organized into several functional submodules: a histone acetyltransferase (HAT) module consisting of GCN5, ADA2, NGG1/ADA3 and SGF29, histone deubiquitinase (DUB) subunit UBP8, a core architecture module consisting of HFI1, SPT7, SPT20, TAF5, TAF6, TAF9, TAF10 and TAF12, TBP-interaction subunit SPT3, substrate recognition subunit CHD1 and transcription factor-binding subunit TRA1. Closely related to SAGA complex (CPX-656) but contains a smaller form of Spt7 lacking the C-terminal SPT8 binding region and consequently lacks SAGA-typical TBP-binding protein Spt8. M.W. = 1.8 MDa.

Gene Ontology: histone binding (GO:0042393); nucleosomal DNA binding (GO:0031492); SLIK (SAGA-like) complex (GO:0046695); regulation of transcription by RNA polymerase II (GO:0006357); histone acetyltransferase activity (GO:0004402); nucleus (GO:0005634)